One subsystem of iDPM21RW: Model of Dolosigranulum pigrum 83VPs KB5 (BioModels MODEL2012220003), a genome-scale metabolic model of Dolosigranulum pigrum: 1 reaction and 2 genes.

1. Acetaldehyde dehydrogenase (acetylating), EC 1.2.1.10
   Acetaldehyde + CoA + NAD+ <=> Acetyl-CoA + H+ + NADH  (cytosol)
   Genes: WP_112788999.1 or WP_143333867.1

Subsystem: Dioxin degradation -general